Protein: PTGER4 (prostaglandin E receptor 4)
Species: Homo sapiens
Database: PhosphoSitePlus regulatory sites
Protein type: GPCR, family 1; Membrane protein, integral; Membrane protein, multi-pass; Receptor, GPCR
UniProt: P35408

Modified sites with a known effect (4):
- S374 phosphorylation: QRTSSAMsGHSRSFI | function: molecular association, regulation | protein binding: ARRB1 (induced) | PMID 14709160
- S377 phosphorylation: SSAMSGHsRSFISRE | function: molecular association, regulation | protein binding: ARRB1 (induced) | PMID 14709160
- S379 phosphorylation: AMSGHSRsFISRELK | function: molecular association, regulation | protein binding: ARRB1 (induced) | PMID 14709160
- S382 phosphorylation: GHSRSFIsRELKEIS | function: molecular association, regulation | protein binding: ARRB1 (induced) | PMID 14709160
